Molluscum contagiosum
KEGG disease H01052
Category: Viral infectious disease

Molluscum contagiosum is a highly contagious poxvirus infection of the mucous membranes and skin that usually affects school-aged children. The infection is transmitted by close physical contact, fomites, and autoinoculation. It is a benign and self-limiting disease, with the majority of lesions spontaneously resolve within 2-4 years without active treatment.

## Pathogens
* Molluscum contagiosum virus

## Drugs
* Cantharidin
* Berdazimer sodium

## Classification
* Human diseases in ICD-11 classification > 01 Certain infectious or parasitic diseases > Viral infections characterised by skin or mucous membrane lesions > Infections due to poxvirus > 1E76  Molluscum contagiosum
* Genome-based classification of infectious diseases > Viral infections > Infections caused by dsDNA viruses

## Cross-references
* ICD-11: 1E76
* MeSH: D008976

## References
* Lee R and Schwartz RA. Pediatric molluscum contagiosum: reflections on the last challenging poxvirus infection, Part 1. Cutis 86:230-6 (2010)
* Brown J et al. Childhood molluscum contagiosum. Int J Dermatol 45:93-9 (2006) doi:10.1111/j.1365-4632.2006.02737.x
* Smolinski KN and Yan AC. How and when to treat molluscum contagiosum and warts in children. Pediatr Ann 34:211-21 (2005) doi:10.3928/0090-4481-20050301-10
